A KEGG ortholog group

[Pathways]
  TGF-beta signaling pathway (map04350)

[Diseases]
  Craniotubular dysplasia, Ikegawa type (H02558)

This ortholog is transmembrane protein 53.
KEGG ortholog K28359
Symbol: TMEM53

[Genes in model organisms]
  Homo sapiens (human): TMEM53
  Mus musculus (house mouse): Tmem53
  Drosophila melanogaster (fruit fly): l(2)k09913, CG8245
  Caenorhabditis elegans (nematode): C09B8.4, T10B11.5, T10B11.6, T24H10.4
  Arabidopsis thaliana (thale cress): AT2G15695, AT2G18245, AT3G19970, AT5G44250
  Rattus norvegicus (rat): Tmem53
  Danio rerio (zebrafish): tmem53, si:dkey-5i3.5

[References]
  Guo L et al. Deficiency of TMEM53 causes a previously unknown sclerosing bone disorder by dysregulation of BMP-SMAD signaling. Nat Commun 12:2046 (2021) doi:10.1038/s41467-021-22340-8
